A compound

Properties:
* Formula: C11H8O6
* Exact mass: 236.0321
* Mol weight: 236.18

Reactions:
* 2-Carboxy-2-hydroxy-8-carboxychromene <=> this compound (R06922, EC 5.3.99.-)
* this compound + H2O <=> 3-Formylsalicylic acid + Pyruvate (R06923, EC 4.2.1.-)

Pathways:
* Naphthalene degradation (map00626)
* Microbial metabolism in diverse environments (map01120)

Name of this compound: 2-Hydroxy-3-carboxybenzalpyruvate
KEGG compound C14095
Also called: 3-(3-Carboxy-3-oxo-1-propenyl)-2-hydroxy-benzoic acid

Cross-references:
* CAS: 162794-83-4
* PubChem: 854331
* ChEBI: 19602
* J-GLOBAL: J2.787.873C
